Curated chemical-gene interactions, Comparative Toxicogenomics Database
Organism: Homo sapiens

The compound results in decreased expression of protein:
- BCL2, CCND1, CCNE1, CDK2, CDK4 (PMID 33030807)

The compound results in increased expression of protein:
- BAD, CDKN1A, CDKN1B (PMID 33030807)

The compound results in decreased phosphorylation of protein:
- MAPK1, MAPK3, STAT3 (PMID 33030807)

Interactions in context:
- the compound results in decreased expression of and results in increased cleavage of CASP3 protein (PMID 33030807)
- Acetylcysteine inhibits the reaction [the compound results in decreased phosphorylation of MAPK1 protein] (PMID 33030807)
- FR 180204 promotes the reaction [the compound results in decreased phosphorylation of MAPK1 protein] (PMID 33030807)
- Acetylcysteine inhibits the reaction [the compound results in decreased phosphorylation of MAPK3 protein] (PMID 33030807)
- FR 180204 promotes the reaction [the compound results in decreased phosphorylation of MAPK3 protein] (PMID 33030807)
- the compound results in increased expression of and results in decreased phosphorylation of NFKBIA protein (PMID 33030807)
- Acetylcysteine inhibits the reaction [the compound results in decreased phosphorylation of NFKBIA protein] (PMID 33030807)
- Acetylcysteine inhibits the reaction [the compound results in increased expression of NFKBIA protein] (PMID 33030807)
- FR 180204 promotes the reaction [the compound results in increased expression of NFKBIA protein] (PMID 33030807)
- pyrazolanthrone inhibits the reaction [the compound results in increased expression of NFKBIA protein] (PMID 33030807)
- SB 203580 inhibits the reaction [the compound results in increased expression of NFKBIA protein] (PMID 33030807)
- the compound results in decreased expression of and results in increased cleavage of PARP1 protein (PMID 33030807)
- Acetylcysteine inhibits the reaction [the compound results in decreased phosphorylation of STAT3 protein] (PMID 33030807)
- FR 180204 promotes the reaction [the compound results in decreased phosphorylation of STAT3 protein] (PMID 33030807)
- pyrazolanthrone inhibits the reaction [the compound results in decreased phosphorylation of STAT3 protein] (PMID 33030807)
- SB 203580 inhibits the reaction [the compound results in decreased phosphorylation of STAT3 protein] (PMID 33030807)
- UGT1A1 protein results in increased glucuronidation of the compound (PMID 14557274)
- UGT1A10 protein results in increased glucuronidation of the compound (PMID 14557274)
- UGT1A7 protein results in increased glucuronidation of the compound (PMID 14557274)
- UGT1A8 protein results in increased glucuronidation of the compound (PMID 14557274)
- UGT1A9 protein results in increased glucuronidation of the compound (PMID 14557274)
- UGT2B15 protein results in increased metabolism of the compound (PMID 7835232)

Effects on cell and tissue processes:
- the compound results in increased apoptotic process, in Esophagus, Cell Line, Tumor (PMID 33030807)
- Acetylcysteine inhibits the reaction [the compound results in increased apoptotic process], in Esophagus, Cell Line, Tumor (PMID 33030807)
- the compound results in decreased cell population proliferation, in Esophagus, Cell Line, Tumor (PMID 33030807)
- the compound results in decreased cellular metabolic process, in Esophagus, Cell Line, Tumor (PMID 33030807)
- [the compound results in increased negative regulation of mitotic cell cycle] which results in increased G0 to G1 transition, in Esophagus, Cell Line, Tumor (PMID 33030807)
- [the compound results in increased negative regulation of mitotic cell cycle] which results in decreased G2/M transition of mitotic cell cycle, in Esophagus, Cell Line, Tumor (PMID 33030807)
- the compound results in increased negative regulation of mitotic cell cycle, in Esophagus, Cell Line, Tumor (PMID 33030807)
- the compound affects reactive oxygen species metabolic process, in Esophagus, Cell Line, Tumor, Intracellular Space (PMID 33030807)
- [the compound affects reactive oxygen species metabolic process] which results in increased abundance of Reactive Oxygen Species, in Esophagus, Cell Line, Tumor, Intracellular Space (PMID 33030807)
- Acetylcysteine inhibits the reaction [[the compound affects reactive oxygen species metabolic process] which results in increased abundance of Reactive Oxygen Species], in Esophagus, Cell Line, Tumor, Intracellular Space (PMID 33030807)

Compound: 1,2,5,8-tetrahydroxy anthraquinone (MeSH C543211)
